Pathway figure: Manzamine-derived compound as a potential therapeutic agent for glioma by inducing apoptosis and cell cycle arrest
Paper: A manzamine-derived compound as a potential therapeutic agent for glioma by inducing apoptosis and cell cycle arrest. Ya-Jui Lin, et al. Am J Cancer Res. 2022;12(4):1740-1751. PMC9077074, F8

Caption: The scheme of proposed molecular mechanism induced by PCTC in glioma. In our study, PCTC activates cell cycle arrest, MAPK pathway, and apoptotic cascades, and eventually leads to apoptosis and cytotoxicity.
